Type: protein
Organism: Homo sapiens

Curated causal relations that act on it:
1. ATM (Serine-protein kinase ATM) up-regulates [this protein] by phosphorylation at Ser81 (PKRQKSGsQEDLGWC).
  Evidence (PMID 19851285; Homo sapiens): Optimal function of the dna repair enzyme [this protein] requires its phosphorylation by atm and/or dna-pk. Here we show that top1-associated dna double-stranded breaks (dsbs) induce the phosphorylation of [this protein] at s81. This phosphorylation is mediated by the protein kinases: ataxia-telangiectasia-mutated (atm) and dna-dependent protein kinase (dna-pk)
2. PRKDC (DNA-dependent protein kinase catalytic subunit) up-regulates [this protein] by phosphorylation at Ser81 (PKRQKSGsQEDLGWC).
  Evidence (PMID 19851285; Homo sapiens): Optimal function of the dna repair enzyme [this protein] requires its phosphorylation by atm and/or dna-pk. Here we show that top1-associated dna double-stranded breaks (dsbs) induce the phosphorylation of [this protein] at s81. This phosphorylation is mediated by the protein kinases: ataxia-telangiectasia-mutated (atm) and dna-dependent protein kinase (dna-pk)

Regulated entity: TDP1
Identifier: Q9NUW8
Protein name: Tyrosyl-DNA phosphodiesterase 1